Feist2007_EcMetabol_flux1 (BioModels MODEL3023609334): genome-scale metabolic model of Escherichia coli
Publication: PMID 17593909
organism E. coli K-12 MG1655 model iAF1260 Biomass Objective Function (BOF) Ec_biomass_iAF1260_core_59p81M (E. coli biomass objective function (iAF1260) - core - with 59.81 GAM estimate) flux balance analysis objective maximize BOF Growth Associated Maintenance (GAM) 59.81 mmol ATP gDW-1 Non-Growth Associated Maintenance (NGAM) 8.39 mmol ATP gDW-1 hr-1 media conditions computational minimal media carbon source 8 mmol glucose gDw-1 hr-1 aerobic or anaerobic 18.5 mmol O2 gDw-1 hr-1 additional constraints reactions constrained to zero CAT, SPODM, SPODMpp, FHL flux split between reaction pairs none

The model has 2382 reactions, 1972 metabolites and 1260 genes. Metabolites by compartment: cytosol 951, extra_organism 603, periplasm 418.

Subsystems (reactions, genes):
- Transport  Inner Membrane: 307, 232
- Exchange and demand reactions: 304, 0
- Transport  Outer Membrane Porin: 247, 4
- Glycerophospholipid Metabolism: 225, 20
- Alternate Carbon Metabolism: 182, 161
- Cofactor and Prosthetic Group Biosynthesis: 162, 139
- Cell Envelope Biosynthesis: 134, 53
- Nucleotide Salvage Pathway: 131, 67
- Inorganic Ion Transport and Metabolism: 105, 74
- Lipopolysaccharide Biosynthesis  Recycling: 68, 47
- Oxidative Phosphorylation: 52, 94
- Arginine and Proline Metabolism: 44, 39
- Membrane Lipid Metabolism: 42, 15
- Transport  Outer Membrane: 39, 25
- Murein Recycling: 38, 28
- Unassigned: 25, 32
- Purine and Pyrimidine Biosynthesis: 24, 22
- Tyrosine  Tryptophan  and Phenylalanine Metabolism: 22, 24
- GlycolysisGluconeogenesis: 22, 32
- tRNA Charging: 20, 22
- Threonine and Lysine Metabolism: 18, 19
- Valine  Leucine  and Isoleucine Metabolism: 15, 16
- Murein Biosynthesis: 15, 9
- Methionine Metabolism: 14, 14
- Glycine and Serine Metabolism: 14, 15
- Nitrogen Metabolism: 13, 16
- Citric Acid Cycle: 13, 22
- Cysteine Metabolism: 13, 24
- Alanine and Aspartate Metabolism: 10, 11
- Histidine Metabolism: 10, 9
- Pentose Phosphate Pathway: 10, 13
- Pyruvate Metabolism: 9, 36
- Methylglyoxal Metabolism: 8, 8
- Anaplerotic Reactions: 8, 10
- Folate Metabolism: 6, 8
- Glutamate Metabolism: 4, 7
- Glyoxylate Metabolism: 4, 4
- Glutamate metabolism: 2, 4
- tRNA charging: 2, 2
- Reactions with no subsystem: 1, 0

Biomass reaction E coli biomass objective function iAF1260 core with 5981 GAM estimate: 0.000223 10 Formyltetrahydrofolate [cytosol] + 0.000223 2 Octaprenyl 6 hydroxyphenol [cytosol] + 0.5137 L Alanine [cytosol] + 0.000223 S Adenosyl L methionine [cytosol] + 0.2958 L Arginine [cytosol] + 0.2411 L Asparagine [cytosol] + 0.2411 L Aspartate [cytosol] + 59.984 ATP [cytosol] + 0.004737 Calcium [cytosol] + 0.004737 Chloride [cytosol] + 0.000576 Coenzyme A [cytosol] + 0.003158 Co2 [cytosol] + 0.1335 CTP [cytosol] + 0.003158 Cu2 [cytosol] + 0.09158 L Cysteine [cytosol] + 0.02617 dATP [cytosol] + 0.02702 dCTP [cytosol] + 0.02702 dGTP [cytosol] + 0.02617 dTTP [cytosol] + 0.000223 Flavin adenine dinucleotide oxidized [cytosol] + 0.007106 Fe2 [cytosol] + 0.007106 Fe3 [cytosol] + 0.2632 L Glutamine [cytosol] + 0.2632 L Glutamate [cytosol] + 0.6126 Glycine [cytosol] + 0.2151 GTP [cytosol] + 54.462 H2O [cytosol] + 0.09474 L Histidine [cytosol] + 0.2905 L Isoleucine [cytosol] + 0.1776 potassium [cytosol] + 0.4505 L Leucine [cytosol] + 0.3432 L Lysine [cytosol] + 0.1537 L Methionine [cytosol] + 0.007895 magnesium [cytosol] + 0.000223 5 10 Methylenetetrahydrofolate [cytosol] + 0.003158 Mn2 [cytosol] + 0.003158 Molybdate [cytosol] + 0.001831 Nicotinamide adenine dinucleotide [cytosol] + 0.000447 Nicotinamide adenine dinucleotide phosphate [cytosol] + 0.011843 Ammonium [cytosol] + 0.02233 phosphatidylethanolamine dihexadecanoyl n C160 [cytosol] + 0.02632 phosphatidylethanolamine dihexadec 9enoyl n C161 [cytosol] + 0.1759 L Phenylalanine [cytosol] + 0.000223 Protoheme [cytosol] + 0.2211 L Proline [cytosol] + 0.000223 Pyridoxal 5 phosphate [cytosol] + 0.000223 Riboflavin [cytosol] + 0.2158 L Serine [cytosol] + 0.000223 Siroheme [cytosol] + 0.003948 Sulfate [cytosol] + 0.000223 5 6 7 8 Tetrahydrofolate [cytosol] + 0.000223 Thiamine diphosphate [cytosol] + 0.2537 L Threonine [cytosol] + 0.05684 L Tryptophan [cytosol] + 0.1379 L Tyrosine [cytosol] + 5.5e-05 Undecaprenyl diphosphate [cytosol] + 0.1441 UTP [cytosol] + 0.4232 L Valine [cytosol] + 0.003158 Zinc [cytosol] + 0.01945 KDO 2 lipid IV A [extra_organism] + 0.01389 two disacharide linked murein units pentapeptide crosslinked tetrapeptide A2pm D ala middle of chain [periplasm] + 0.04148 phosphatidylethanolamine dihexadecanoyl n C160 [periplasm] + 0.04889 phosphatidylethanolamine dihexadec 9enoyl n C161 [periplasm] => 59.81 ADP [cytosol] + 59.81 H [cytosol] + 59.806 Phosphate [cytosol] + 0.7739 Diphosphate [cytosol]